Category: ligand
Organism: Homo sapiens
Source: talklr, role

Members (687):
2, A2M, AANAT, ACE, ADAM10, ADAM12, ADAM15, ADAM17, ADAM2, ADAM23, ADAM28, ADAM9, ADCYAP1, ADIPOQ, ADM, ADM2, AFDN, AGRN, AGRP, AGT, AHSG, ALB, AMELX, AMELY, AMH, ANGPT1, ANGPT2, ANGPT4, ANGPTL1, ANGPTL2, ANGPTL3, ANGPTL4, ANKRD13C-DT, ANOS1, ANXA1, APLN, APOB, APOC3, APOD, APOE, APP, AREG, ARF1, ARTN, ASIP, AVP, AZGP1, B2M, BCAN, BDNF
BGN, BMP10, BMP15, BMP2, BMP3, BMP4, BMP5, BMP6, BMP7, BMP8B, BST1, BTC, BTLA, C1QA, C1QB, C1QTNF1, C1QTNF5, C3, C4A, C4B, C4BPA, C5, C6orf15, CALCA, CALCB, CALR, CAMP, CCK, CCL1, CCL11, CCL13, CCL14, CCL15, CCL16, CCL17, CCL18, CCL19, CCL2, CCL20, CCL21, CCL22, CCL23, CCL24, CCL25, CCL26, CCL27, CCL28, CCL3, CCL3L1, CCL4
CCL5, CCL7, CCL8, CCN1, CCN2, CCN3, CD14, CD24, CD34, CD40LG, CD55, CD5L, CD70, CDH1, CEL, CELA3B, CFH, CGA, CGB8, CGN, CHAD, CLCF1, CLEC11A, CLEC3A, CNTF, CNTN2, CNTN4, COL11A1, COL14A1, COL18A1, COL1A1, COL1A2, COL2A1, COL3A1, COL4A1, COL4A2, COL4A3, COL4A4, COL4A5, COL4A6, COL5A1, COL5A2, COL5A3, COL6A1, COL6A2, COL6A3, COL7A1, COL8A1, COL9A1, COL9A2
COL9A3, COLQ, CORT, CP, CPAMD8, CRH, CRIPTO, CRP, CSF1, CSF2, CSF3, CSH1, CSH2, CSHL1, CTF1, CTHRC1, CUBN, CX3CL1, CXCL1, CXCL10, CXCL11, CXCL12, CXCL13, CXCL16, CXCL2, CXCL3, CXCL5, CXCL6, CXCL8, CXCL9, DCN, DEFB1, DEFB103B, DEFB4A, DHH, DKK1, DKK2, DLK1, DLK2, DLL1, DLL3, DLL4, DSCAM, EBI3, ECM1, EDA, EDIL3, EDN1, EDN2, EDN3
EFEMP1, EFEMP2, EFNA1, EFNA2, EFNA3, EFNA4, EFNA5, EFNB1, EFNB2, EFNB3, EGF, EGFL8, EPGN, EPO, EREG, F10, F11, F12, F13A1, F2, F7, F8, F9, FARP2, FASLG, FAT4, FBLN1, FBLN2, FBN1, FCN2, FGA, FGB, FGF1, FGF10, FGF11, FGF12, FGF13, FGF14, FGF16, FGF17, FGF18, FGF19, FGF2, FGF20, FGF21, FGF22, FGF23, FGF3, FGF4, FGF5
FGF6, FGF7, FGF8, FGF9, FGG, FGL1, FLT3LG, FN1, FSHB, FST, GAL, GALP, GAS6, GAST, GCG, GDF10, GDF11, GDF2, GDF5, GDF6, GDF7, GDF9, GDNF, GH1, GH2, GHRH, GHRL, GIP, GNAI2, GNAS, GNB3, GNRH1, GNRH2, GPC3, GPHA2, GPI, GREM1, GRP, GSTP1, GUCA2A, GUCA2B, GZMB, HAS2, HBEGF, HCRT, HEBP1, HGF, HHIPL2, HLA-A, HLA-B
HLA-C, HLA-E, HLA-G, HMGB1, HP, HRAS, HRG, HSP90AA1, HSPG2, IAPP, IBSP, ICAM1, ICAM2, ICAM3, ICAM4, ICAM5, IFNA10, IFNA13, IFNA14, IFNA16, IFNA17, IFNA2, IFNA21, IFNA4, IFNA5, IFNA6, IFNA7, IFNA8, IFNB1, IFNG, IFNL1, IFNL2, IFNL3, IFNW1, IGF1, IGF2, IGFBP4, IGFL1, IGFL2, IGFL3, IHH, IL10, IL11, IL12A, IL12B, IL13, IL15, IL16, IL17A, IL17B
IL17F, IL18, IL19, IL1A, IL1B, IL1F10, IL1RN, IL2, IL20, IL21, IL22, IL23A, IL24, IL25, IL26, IL27, IL3, IL31, IL34, IL4, IL5, IL6, IL7, IL9, INHA, INHBA, INHBB, INHBC, INHBE, INS, INSL3, INSL5, ITGB3BP, ITIH2, JAG1, JAG2, KISS1, KITLG, KLK3, KNG1, KRTAP4-12, L1CAM, LACRT, LAMA1, LAMA2, LAMA3, LAMA4, LAMA5, LAMB1, LAMB2
LAMB3, LAMC1, LAMC2, LAMC3, LCN1, LCN2, LEFTY2, LEP, LGALS3BP, LHB, LIF, LIN7C, LIPC, LIPH, LPA, LPL, LRP1B, LRPAP1, LTA, LTB, LTBP1, LTBP3, LTF, LY6G5C, LY86, LYPD3, LYZ, MADCAM1, MATN1, MBL2, MDK, MELTF, MEPE, MFAP2, MFAP5, MFGE8, MFNG, MIA, MLN, MMP1, MMP12, MMP13, MMP2, MMP7, MMP9, MST1, MSTN, MUC2, MUC7, MYOC
NAMPT, NCAM1, NCAN, NDP, NGF, NID1, NID2, NLGN1, NLGN2, NLGN3, NMB, NMS, NMU, NODAL, NPB, NPFF, NPNT, NPPA, NPPB, NPPC, NPS, NPVF, NPW, NPY, NRG1, NRG2, NRG3, NRG4, NRTN, NTF3, NTF4, NTN1, NTN3, NTN4, NTNG1, NTNG2, NTS, NXPH1, NXPH2, NXPH3, OBP2A, OLAH, OLFM2, OMG, ORM1, OSM, OSTN, OXT, P4HB, PAPLN
PCSK9, PDAP1, PDGFA, PDGFB, PDGFC, PDGFD, PDYN, PENK, PF4, PGF, PI3, PIGF, PIP, PKM, PLA2G10, PLAT, PLAU, PLG, PLTP, PLXNA1, PMCH, PNOC, PODXL, PODXL2, POMC, PON2, PPBP, PPY, PRL, PRLH, PRND, PROC, PROK1, PROK2, PROS1, PRSS23, PSAP, PSEN1, PSPN, PTDSS1, PTGS2, PTH, PTH2, PTHLH, PTMA, PTN, PYY, QDPR, QRFP, RAET1E
RARRES2, RBP3, RBP4, RELN, REN, RGMA, RGMB, RIMS1, RIMS2, RLN1, RLN2, RLN3, RNASE2, RPH3A, RPS19, RSPO1, RSPO2, RSPO3, RSPO4, RTN4, S100A8, S100A9, SAA1, SCGB1A1, SCGB3A1, SCGB3A2, SCT, SELPLG, SEMA3A, SEMA3B, SEMA3C, SEMA3D, SEMA3E, SEMA3F, SEMA3G, SEMA4A, SEMA4B, SEMA4C, SEMA4D, SEMA4F, SEMA4G, SEMA5A, SEMA6A, SEMA6D, SEMA7A, SERPINA1, SERPINA7, SERPINC1, SERPINE1, SERPINE2
SERPING1, SFRP1, SFTPA1, SFTPA2, SFTPD, SHANK1, SHBG, SHH, SLIT1, SLIT2, SLIT3, SLPI, SORBS1, SOST, SPINK1, SPINT1, SPON2, SPP1, SST, SYTL3, TAC1, TAC3, TAC4, TCN2, TCTN1, TF, TFPI, TG, TGFA, TGFB1, TGFB2, TGFB3, TGM2, THBS1, THBS2, THPO, TIMP1, TIMP2, TIMP3, TNC, TNF, TNFSF10, TNFSF11, TNFSF12, TNFSF13, TNFSF13B, TNFSF14, TNFSF15, TNFSF18, TNFSF4
TNFSF8, TNFSF9, TRH, TSHB, TSLP, UCN, UCN2, UCN3, ULBP2, UTS2, UTS2B, VASP, VCAM1, VCAN, VEGFA, VEGFB, VEGFC, VEGFD, VIM, VIP, VTN, VWF, WNT1, WNT11, WNT16, WNT2, WNT3, WNT3A, WNT4, WNT5A, WNT7A, WNT7B, XCL1, XCL2, YARS1, ZG16B, ZP3